UIMC1, ubiquitin interaction motif containing 1 (Homo sapiens)

Lipid-related gene in the LIPID MAPS Proteome Database (LMP003674). Gene ID 51720. UniProt Q96RL1.

Synonyms: RAP80; X2HRIP110
Alternate names: BRCA1-A complex subunit RAP80; receptor associated protein 80; receptor-associated protein 80; retinoid x receptor interacting protein; retinoid X receptor-interacting protein 110; ubiquitin interaction motif-containing protein 1
Map Location: 5q35.2
Function: Ubiquitin-binding protein that specifically recognizes and binds 'Lys-63'-linked ubiquitin. Plays a central role in the BRCA1-A complex by specifically binding 'Lys-63'-linked ubiquitinated histones H2A and H2AX at DNA lesions sites, leading to target the BRCA1-BARD1 heterodimer to sites of DNA damage at double-strand breaks (DSBs). The BRCA1-A complex also possesses deubiquitinase activity that specifically removes 'Lys-63'-linked ubiquitin on histones H2A and H2AX. Also weakly binds monoubiquitin but with much less affinity than 'Lys-63'-linked ubiquitin. May interact with monoubiquitinated histones H2A and H2B; the relevance of such results is however unclear in vivo. Does not bind Lys-48'-linked ubiquitin. May indirectly act as a transcriptional repressor by inhibiting the interaction of NR6A1 with the corepressor NCOR1. {ECO
Ptm: Phosphorylated upon DNA damage by ATM or ATR. {ECO
Ptm: Sumoylated.
Similarity: Belongs to the RAP80 family.
Similarity: Contains 2 UIM (ubiquitin-interacting motif) repeats.
Subcellular Location: Nucleus {ECO
Subunit: Interacts with TSP57 (By similarity). Component of the BRCA1-A complex, at least composed of the BRCA1, BARD1, UIMC1/RAP80, FAM175A/Abraxas, BRCC3/BRCC36, BRE/BRCC45 and BABAM1/NBA1. In the BRCA1-A complex, interacts directly with FAM175A/Abraxas. Interacts with ESR1, NR6A1 and UBE2I. {ECO
Tissue Specificity: Expressed in testis, ovary, thymus and heart. Expressed in germ cells of the testis.
GO function: histone binding (IDA); K63-linked polyubiquitin binding (IDA)
GO process: double-strand break repair (IMP); G2 DNA damage checkpoint (IMP); histone H2A K63-linked deubiquitination (IMP); negative regulation of transcription, DNA-templated (IDA); positive regulation of DNA repair (IMP); response to ionizing radiation (IMP); transcription, DNA-templated (IEA)
GO component: BRCA1-A complex (IDA); nucleus (IDA)
Domains: Ubiquitin interacting motif